CARD11 (caspase recruitment domain family member 11)
Homo sapiens, PhosphoSitePlus regulatory sites

Protein type: Adaptor/scaffold
UniProt: Q9BXL7

Modified sites with a known effect (7):
- S116 phosphorylation: KEPTRRFsTIVVEEG | function: molecular association, regulation | protein binding: Bcl-10 (induced) | PMID 16809782
- S558 phosphorylation: MQPPRSRsSIMSITA | function: activity, induced | note: important for HPK1-mediated and TCR-mediated activation of NFkB-p65 | PMID 19706536
- S615 phosphorylation: RYSFGPSsIHSSSSS | process: cell growth, inhibited; transcription, induced; transcription, inhibited; signaling pathway regulation | note: NF-kB pathway, NF-kB transcription inhibited, lymphocyte proliferation decreased; Ser615Phe mutation increased NF-?B luciferase reporter activity | PMID 19118383; 26551667
- S644 phosphorylation: NLMFRKFsLERPFRP | function: activity, induced; molecular association, regulation | process: transcription, induced | protein binding: AIP (induced); Bcl-10 (induced) | note: NF-kB activation, IL-2 production | PMID 24548923; 25245034
- S652 phosphorylation: LERPFRPsVTSVGHV | function: activity, induced | process: transcription, induced | note: NF-kB activation, IL-2 production | PMID 24548923
- K696 ubiquitylation: GSFVHSVkPGSLAEK | process: transcription, induced | note: induces NF-kB activation | PMID 23322406
- S893 phosphorylation: SPRLSRAsFLFGQLL | function: molecular association, regulation; enzymatic activity, inhibited; phosphorylation | process: transcription, inhibited; signaling pathway regulation | protein binding: Bcl-10 (disrupted); TRAF2 (disrupted); cIAP1 (disrupted); MALT1 (disrupted) | note: inhibits JNK phosphorylation and IKB alpha phosphorylation and degradation, inhibits MALT1 activity, thus inhibiting TCR signaling | PMID 35230873
